Scott2024 - Genome-scale metabolic model of Clostridium luticellarii (BioModels MODEL2411260001): Arginine and proline metabolism
Organism: Clostridium luticellarii
20 reactions and 16 genes.
The model assigns no subsystems; reactions are grouped by the KEGG pathway of their KEGG reaction, so a group may be only a fragment of its pathway.

1. Aminobutyraldehyde dehydrogenase (ABUTD), EC 1.2.1.19, 1.2.1.3, 1.2.1.-
   4-Aminobutanal + H2O + NAD+ -> 4-Aminobutanoate + 2 H+ + NADH  (cytosol)
   Rhea 19108, 19105; KEGG R02549; MetaNetX MNXR95191

2. Adenosylmethionine decarboxylase (ADMDC), EC 4.1.1.50
   S-Adenosyl-L-methionine + H+ -> S-Adenosylmethioninamine + CO2  (cytosol)
   Genes: PRR78651.1
   Rhea 15982, 15983; KEGG R00178; MetaNetX MNXR95455

3. Spermidine synthase (SPMS), EC 2.5.1.16
   S-Adenosylmethioninamine + Putrescine -> 5-Methylthioadenosine + H+ + Spermidine  (cytosol)
   Genes: PRR86300.1
   Rhea 12724, 12721; KEGG R01920; MetaNetX MNXR95860

4. Acetylglutamate kinase (ACGK), EC 2.7.2.8
   N-Acetyl-L-glutamate + ATP -> N-Acetyl-L-glutamyl 5-phosphate + ADP  (cytosol)
   Genes: CLJU_RS10565
   Rhea 14632, 14631; KEGG R02649; MetaNetX MNXR95256

5. N-acetyl-g-glutamyl-phosphate reductase (AGPR), EC 1.2.1.38
   N-Acetyl-L-glutamate 5-semialdehyde + NADP+ + Phosphate <-> N-Acetyl-L-glutamyl 5-phosphate + H+ + NADPH  (cytosol)
   Genes: PRR81597.1
   Rhea 21590, 21591; KEGG R03443; MetaNetX MNXR95530

6. N-acetylglutamate synthase (ACGS), EC 2.3.1.1
   Acetyl-CoA + L-Glutamate -> N-Acetyl-L-glutamate + CoA + H+  (cytosol)
   Genes: CLJU_RS10570
   Rhea 24295, 24292; KEGG R00259; MetaNetX MNXR95259

7. Ornithine transacetylase (ORNTAC), EC 2.3.1.35
   N2-Acetyl-L-ornithine + L-Glutamate <-> N-Acetyl-L-glutamate + Ornithine  (cytosol)
   Genes: CLJU_RS10570
   Rhea 15349, 15350; KEGG R02282; MetaNetX MNXR102221

8. Ornithine Decarboxylase (ORNDC), EC 4.1.1.17
   H+ + Ornithine -> CO2 + Putrescine  (cytosol)
   Genes: CLJU_RS16870
   Rhea 22964, 22967; KEGG R00670; MetaNetX MNXR102209

9. Ornithine carbamoyltransferase (OCBT), EC 2.1.3.3
   Carbamoyl phosphate + Ornithine <-> L-Citrulline + H+ + Phosphate  (cytosol)
   Genes: CLJU_RS12430
   Rhea 19514, 19516; KEGG R01398; MetaNetX MNXR102137

10. Argininosuccinate synthase (ARGSS), EC 6.3.4.5
   L-Aspartate + ATP + L-Citrulline -> AMP + N(omega)-(L-Arginino)succinate + H+ + Diphosphate  (cytosol)
   Genes: CLJU_RS03295
   Rhea 10933, 10935; KEGG R01954; MetaNetX MNXR138060

11. Argininosuccinate lyase (ARGSL), EC 4.3.2.1
   N(omega)-(L-Arginino)succinate <-> L-Arginine + Fumarate  (cytosol)
   Genes: PRR84428.1
   Rhea 24021, 24020; KEGG R01086; MetaNetX MNXR138059

12. Arginine decarboxylase (ARGDC), EC 4.1.1.19
   L-Arginine + H+ -> Agmatine + CO2  (cytosol)
   Genes: CLJU_RS16870
   Rhea 17641, 17642; KEGG R00566; MetaNetX MNXR95940

13. Acetylornithine transaminase (ACOTA), EC 2.6.1.11
   N2-Acetyl-L-ornithine + 2-Oxoglutarate <-> N-Acetyl-L-glutamate 5-semialdehyde + L-Glutamate  (cytosol)
   Genes: CLJU_RS10560
   Rhea 18051, 18050; KEGG R02283; MetaNetX MNXR95388

14. Glutamine synthetase (GLNS), EC 6.3.1.2
   ATP + L-Glutamate + Ammonium -> ADP + L-Glutamine + H+ + Phosphate  (cytosol)
   Genes: PRR85624.1
   Rhea 16172, 16171; KEGG R00253; MetaNetX MNXR100024

15. Glutamate 5-kinase (GLU5K), EC 2.7.2.11
   ATP + L-Glutamate -> ADP + L-Glutamate 5-phosphate  (cytosol)
   Genes: PRR80722.1
   Rhea 14878, 14880; KEGG R00239; MetaNetX MNXR100277

16. Glutamate-5-semialdehyde dehydrogenase (G5SD), EC 1.2.1.41
   L-Glutamate 5-phosphate + H+ + NADPH -> L-Glutamate 5-semialdehyde + NADP+ + Phosphate  (cytosol)
   Genes: proA
   Rhea 19541, 19543; KEGG R03313; MetaNetX MNXR99896

17. L-glutamate 5-semialdehyde dehydratase (spontaneous) (G5SADs)
   L-Glutamate 5-semialdehyde <-> 1-Pyrroline-5-carboxylate + H2O + H+  (cytosol)
   Rhea 28237, 28234; KEGG R03314; MetaNetX MNXR99897

18. Pyrroline-5-carboxylate reductase (P5CR), EC 1.5.1.2
   1-Pyrroline-5-carboxylate + 2 H+ + NADPH -> NADP+ + L-Proline  (cytosol)
   Genes: PRR84955.1 or PRR84455.1
   Rhea 14111, 14112; KEGG R01251; MetaNetX MNXR102302

19. Pyrroline-5-carboxylate reductase(nadh) (P5CRx), EC 1.5.1.2, 1.5.99.8
   1-Pyrroline-5-carboxylate + 2 H+ + NADH -> NAD+ + L-Proline  (cytosol)
   Genes: PRR84955.1 and PRR84455.1
   Rhea 14106, 14105; KEGG R01248; MetaNetX MNXR102303

20. Glutamate dehydrogenase (NADP) (GLUDy), EC 1.4.1.13, 1.4.1.3, 1.4.1.4
   L-Glutamate + H2O + NADP+ <-> 2-Oxoglutarate + H+ + NADPH + Ammonium  (cytosol)
   Genes: PRR81537.1
   Rhea 11613, 11614; KEGG R00248; MetaNetX MNXR100086

Genes: CLJU_RS10565, CLJU_RS10570, CLJU_RS10560, CLJU_RS16870, CLJU_RS03295, proA, CLJU_RS12430, PRR78651.1, PRR81597.1, PRR84428.1, PRR85624.1, PRR80722.1, PRR84955.1, PRR84455.1, PRR86300.1, PRR81537.1